Reaction: 3beta-hydroxy-9beta-pimara-7,15-dien-19,6beta-olide (MNXM1368802) + NADP(+) (MNXM5) = H(+) (MNXM1) + momilactone A (MNXM733051) + NADPH (MNXM738702)
Mass and charge balanced.
Compounds:
- 3beta-hydroxy-9beta-pimara-7,15-dien-19,6beta-olide (MNXM1368802; chebi:49195), C20H28O3, charge 0, SMILES C=C[C@]1(C)CC[C@@H]2C(=C[C@H]3OC(=O)[C@]4(C)[C@H]3[C@]2(C)CC[C@@H]4O)C1
- NADP(+) (MNXM5; chebi:58349), C21H25N7O17P3, charge -3, SMILES NC(=O)C1=CC=C[N+]([C@@H]2O[C@H](COP(=O)([O-])OP(=O)([O-])OC[C@H]3O[C@@H](N4C=NC5=C4N=CN=C5N)[C@H](OP(=O)([O-])[O-])[C@@H]3O)[C@@H](O)[C@H]2O)=C1
- H(+) (MNXM1; mnx:PROTON), H, charge 1, SMILES [H+]
- momilactone A (MNXM733051; chebi:49191), C20H26O3, charge 0, SMILES C=C[C@]1(C)CC[C@@H]2C(=C[C@H]3OC(=O)[C@@]4(C)C(=O)CC[C@@]2(C)[C@@H]34)C1
- NADPH (MNXM738702; chebi:57783), C21H26N7O17P3, charge -4, SMILES NC(=O)C1=CN([C@@H]2O[C@H](COP(=O)([O-])OP(=O)([O-])OC[C@H]3O[C@@H](N4C=NC5=C4N=CN=C5N)[C@H](OP(=O)([O-])[O-])[C@@H]3O)[C@@H](O)[C@H]2O)C=CC1

The same reaction in each source database:
- KEGG: 3beta-Hydroxy-9beta-pimara-7,15-diene-19,6beta-olide + NADP+ <=> Momilactone A + NADPH + H+
- Rhea: 3beta-hydroxy-9beta-pimara-7,15-dien-19,6beta-olide + NADP(+) = momilactone A + NADPH + H(+)
- ModelSEED: NADP + 3beta-Hydroxy-9beta-pimara-7,15-diene-19,6beta-olide = NADPH + H+ + Momilactone A

Names: 3beta-hydroxy-9beta-pimara-7,15-diene-19,6beta-olide:NADP+ oxidoreductase; 3beta-hydroxy-9beta-pimara-7,15-diene-19,6beta-olide:NAD(P)+ oxidoreductase; 3beta-hydroxy-9beta-pimara-7,15-diene-19,6beta-olide:NADP+oxidoreductase; OsMAS; R08917; momilactone A synthase; momilactone-A synthase
EC numbers: 1.1.1.295 (momilactone-A synthase)
Source identifiers: KEGG R08917, Rhea 25367, ModelSEED rxn14239
MetaNetX MNXR112408
